Activation, Keratinocytes
Key event 826, AOP-Wiki

Level of organisation: Cellular
Cell type: keratinocyte
Component: process keratinocyte activation (GO:0032980), action increased
Component: process cytokine production involved in inflammatory response (GO:0002534), action increased
Upstream events: Covalent Binding, Protein
Downstream events: Activation, Dendritic Cells
Taxa (evidence): human (high), mouse (high)

Part of:
- Covalent Protein binding leading to Skin Sensitisation (AOP 40, as key event)

How it works:
Keratinocytes are the major cell type of the epidermis of the skin. They are known to be the primary site of skin metabolism and play an important role in epithelial Dendritic Cells (DC) activation.
Uptake of the hapten-protein complex formed during covalent binding by keratinocytes activates multiple events, including the release of pro-inflammatory cytokines (i.e. IL-18) and the induction of cyto-protective cellular pathways. Hapten-protein complexes can activate the inflammasome ([1];[2]) and in so doing induce IL-18 production. Activation of the pro-inflammatory cytokine IL-18 results from cleavage of inactive IL-18 precursor protein by inflammasome-associated caspase-1[3]. Intracellular Nod-like receptors (NLR) contain sensors for a number of cellular insults. Upon activation, NLRs oligomerise form molecular complexes (i.e. inflammasomes) that are involved in the activation of inflammatory-associated caspases, including caspase-1. Induction of intracellular levels of IL-18 exhibit responses upon exposure to hapten-protein complexes which can be used to establish potency[4]. Keratinocyte exposure to allergens also results in induction of antioxidant/electrophile response element ARE/EpRE-dependent pathways[5]. Briefly, reactive chemicals bind to Keap1 (Kelch-like ECH-associates protein 1) that normally inhibit the nuclear erythroid 2-related factor 2 (Nrf2). Released Nrf2 interacts with other nuclear proteins and binds to and activates ARE/EpREdependent pathways, including the cytoprotective genes NADPH-quinone oxidoreductase 1 (NQO1) and glutathione S-transferase (GSHST), among others ([5];[6]).

How it is measured or detected:
Methods that have been previously reviewed and approved by a recognized authority should be included in the Overview section above.
All other methods, including those well established in the published literature, should be described here.
Consider the following criteria when describing each method:
1. Is the assay fit for purpose?
2. Is the assay directly or indirectly (i.e. a surrogate) related to a key event relevant to the final
adverse effect in question?
3. Is the assay repeatable?
4. Is the assay reproducible?
Investigations have focused on the DNA antioxidant-response elements (ARE), also known as electrophile response element.
OECD TG 442D is the validated test guideline for measuring the activation of the antioxidant/electrophile response element (ARE) - dependant pathway[7]). Currently, the only in vitro ARE-Nrf2 luciferase test method covered by this Test Guideline is the KeratinoSensTM. This assay uses a luciferase reporter gene under control of a single copy of the ARE element of the human AKR1C2 gene stably inserted into immortalized human keratinocytes (HaCaT cells)[8]. The KeratinoSensTM protocol can be found in the EURL ECVAM Database Service on Alternative Methods to animal experimentation (DB-ALM): Protocol No155 for KeratinoSensTM[9].
The Keap1/Nrf2/ARE/EpRE cell signalling assay is also the mechanistic basis for the work on skin sensitisation chemicals at CeeTox Inc.[10]. This work includes quantitative realtime polymerase chain reaction measurements of the relative abundance of mRNA for eleven selected genes whose expression is controlled by one of the three following pathways: Keap1/Nrf 2/ARE/EpRE, ARNT/AhR/XRE, and Nrf1/MTF/MRE. Interestingly, both Emter et al.[8] and McKim et al.[10] combine their cell signalling results with chemical reactivity data in algorithms, which can be viewed as a first step in using the AOP in quantitative assessment.
In vitro assays based on IL-18 induction in human keratinocytes (cell line NCTC 2544)[11] or IL-8 induction in THP-1 cells[12] have also been developed to identify allergens. Other studies have described chemokines (e.g. CCL2, CCL4) and receptor (e.g. CCR7) (see[13]).

Taxonomic applicability:
A dose-dependent release of IL-18 has been shown following exposure of the murine keratinocyte cell line HEL-30 to sensitisers[4]. Moreover, a concentration-dependant increase in intracellular IL-18 at non-cytotoxic concentrations of chemicals was observed in the human keratinocyte cell line NCTC2455 following 24-h treatment[11].

References:
- ↑ Sutterwala FS, Ogura Y, Szczepanik M, Lara-Tejero M, Lichtenberger GS, Grant EP, Bertin J, Coyle AJ, Galán JE, Askenase PW, Flavell RA. 2006. Critical role for NALP3/CIAS1/Cryopyrin in innate and adaptive immunity through its regulation of caspase-1. Immunity 24: 317-327.
- ↑ Watanabe H, Gaide O, Pétrilli V, Martinon F, Contassot E, Roques S, Kummer JA, Tschopp J, French LE. 2007. Activation of the IL-1beta-processing inflammasome is involved in contact hypersensitivity. J. Invest. Dermatol. 127: 1956-1963.
- ↑ Martinon F, Mayor A and Tschopp J. 2009. The inflammasomes: guardians of the body. Ann. Rev. Immunol. 27: 229-265.
- ↑ 4.0 4.1 Van Och FMM, Van Loveren H, Van Wolfswinkel JC, Machielsen AJC, Vandebriel RJ. 2005. Assessment of potency of allergenic activity of low molecular weight compounds based on IL-1α and IL-18 production by a murine and human keratinocyte cell line. Toxicology 210: 95-109.
- ↑ 5.0 5.1 Natsch A and Emter R. 2008. Skin sensitizers induce antioxidant response element dependent genes: Application to the in vitro testing of the sensitisation potential of chemicals. Toxicol. Sci. 102:110-119.
- ↑ Ade N, Leon F, Pallardy M, Pfeiffer JL, Kerdine-Romer S, Tissier MH, Bonnet PA, Fabre I Ourlin JC. 2009. HMOX1 and NQO1 genes are upregulated in response to contact sensitizers in dendritic cells and THP-1 cell line: role of the Keap1/Nrf2 pathway. Toxicol. Sci. 107: 451-460.
- ↑ OECD 2015. Test No442D: In vitro Skin Sensitisation: ARE-Nrf2 Luciferase Test Method. OECD Guidelines for the Testing of Chemicals, Section 4: Health effects. OECD Publishing. Doi: 10.1787/9789264229822-en.
- ↑ 8.0 8.1 Emter R, Ellis G, Natsch A. 2010. Performance of a novel keratinocyte-based reporter cell line in screen skin sensitizers in vitro. Toxicol. Appl. Pharmacol. 245: 281-290.
- ↑ EURL ECVAM DB-ALM. Protocol No155: KeratinoSensTM. Available on: http://ecvam-dbalm.jrc.ec.europa.eu/.
- ↑ 10.0 10.1 McKim JM Jr, Keller DJ III, Gorski JR. 2010. A new in vitro method for identifying chemical sensitizers combining peptide binding with ARE/EpRE-mediated gene expression in human skin cells. Cutan. Ocul. Toxicol. 29: 171-192.
- ↑ 11.0 11.1 Corsini E, Mitjans M, Galbiati V, Lucchi L, Galli CL, Marinovich M. 2009. Use of IL-18 production in a human keratinocyte cell line to discriminate contact sensitizers from irritants and low molecular weight respiratory allergens. Toxicol. In Vitro 23: 769-796.
- ↑ Mitjans M, Galbiati V, Lucchi L, Viviani B, Marinovich M, Galli CL, Corsini E. 2010. Use of IL-8 release and p38 MAPK activation in THP-1 cells to identify allergens and to assess their potency in vitro. Toxicol. In Vitro 24: 1803-1809.
- ↑ dos Santos GG, Reinders J, Ouwhand K, Rustemeyer T, Scheper RJ, Gibbs S. 2009. Progress on the development of human in vitro dendritic cell based assays for assessment of skin sensitizing potential of compounds. Toxicol. Appl. Pharmacol. 236: 372-382.